aspirochlorine biosynthesis cytochrome P450 monooxygenase
KEGG ortholog K23321
Symbol: ACLL
EC: 1.-.-.-

Functional classification:
KEGG Orthology (KO) > Not Included in Pathway or Brite > Unclassified: metabolism > Enzymes with EC numbers

Cross-references:
COG: COG2124

References:
Chankhamjon P et al. Biosynthesis of the halogenated mycotoxin aspirochlorine in koji mold involves a cryptic amino acid conversion. Angew Chem Int Ed Engl 53:13409-13 (2014) PMID:25302411
